Relations of Homo sapiens FSCB in Comparative Toxicogenomics Database, through Pathway Commons

FSCB is affected by benzo[a]pyrene [PMID 27901495]; bis(2-ethylhexyl) phthalate [PMID 31163220]; valproic acid [PMID 29154799].